Type: protein
Organism: Homo sapiens

Targets:
1. [this protein] up-regulates the activity of [this protein] by phosphorylation at Ser232. PMID 15632195
2. [this protein] down-regulates the activity of EP300 by phosphorylation at Ser89. PMID 34261798
3. [this protein] down-regulates the activity of GSK3B by phosphorylation at Ser9. PMID 32396532

Regulator: RPS6KA6
Identifier: Q9UK32
Protein name: Ribosomal protein S6 kinase alpha-6